sphingolipid
Organism: Homo sapiens
Source: Almen2009, functional category of intercellular communication
Parent category: transporter

Members (2):
- SPNS2, SPNS3